EC 1.5.1.22: Strombine dehydrogenase (BRENDA)
Reaction: N-(carboxymethyl)-D-alanine + NAD+ + H2O = glycine + pyruvate + NADH + H+
Class: Oxidoreductases > Acting on the CH-NH group of donors > With NAD+ or NADP+ as acceptor
Synonyms: Dehydrogenase, strombine, SDH, St/AlDH1, St/AlDH2, St/AlDH3, StDH, STRDH, strombine dehydrogenase, strombine/alanopine dehydrogenase
MetaCyc pathways: pyruvate fermentation to opines

Sato, M.; Takeuchi, M.; Kanno, N.; Nagahisa, E.; Sato, Y. Distribution of opine dehydrogenases and lactate dehydrogenase activities in marine animals (1993), Comp. Biochem. Physiol. B, 106, 955-960.
Organisms: Anadara broughtonii, Anthopleura japonica, Anthopleura nigrescens, Azumapecten farreri nipponensis, Balanus cariosus, Buccinum isaotakii, Chlorostoma lischkei, Crassostrea gigas, Fusitriton oregonensis, Halichondria japonica, Haliotis discus hannai, Hemigrapsus sanguineus, Littorina brevicula, Meretrix lusoria, Mizuhopecten yessoensis, Mytilus edulis, Neptunea arthritica, no activity in Aplysia juliana, no activity in Aplysia kurodai, no activity in Aurelia aurita, no activity in Cellana grata, no activity in Halocynthia roretzi, no activity in Hexagrammos otakii, no activity in Liolophura japonica, no activity in Loligo bleekeri, no activity in Octopus membranaceus, no activity in Oncorhynchus keta, no activity in Pollicipes mitella, no activity in Pugettia quadridens, no activity in Solaster paxillatus, no activity in Stichopus japonicus, no activity in Strongylocentrotus nudus, no activity in Todarodes pacificus, Octopus vulgaris, Pagurus samuelis, Patiria pectinifera, Perinereis nuntia, Pseudocardium sachalinense, Pseudopotamilla occelata, Reishia clavigera, Ruditapes philippinarum, Scelidotoma gigas, Asterias amurensis
Protein: weak [Asterias amurensis]
Substrates and products: Gly + pyruvate + NADH -> D-Strombine + NAD+ + H2O [Mytilus edulis, Anthopleura nigrescens, Perinereis nuntia, Haliotis discus hannai, Scelidotoma gigas, Littorina brevicula, Fusitriton oregonensis, Reishia clavigera, Buccinum isaotakii, Neptunea arthritica, Anadara broughtonii, Azumapecten farreri nipponensis, Mizuhopecten yessoensis, Meretrix lusoria, Ruditapes philippinarum, Pseudocardium sachalinense, Octopus vulgaris, Crassostrea gigas, Anthopleura japonica, Pseudopotamilla occelata, Chlorostoma lischkei, Halichondria japonica, Balanus cariosus, Pagurus samuelis, Hemigrapsus sanguineus, Patiria pectinifera, Asterias amurensis]; L-Ala + pyruvate + NADH -> meso-Alanopine + NAD+ + H2O (94% of the activity with Gly) [Mytilus edulis]
Cofactors: NAD+ [Mytilus edulis, Anthopleura nigrescens, Perinereis nuntia, Haliotis discus hannai, Scelidotoma gigas, Littorina brevicula, Fusitriton oregonensis, Reishia clavigera, Buccinum isaotakii, Neptunea arthritica, Anadara broughtonii, Azumapecten farreri nipponensis, Mizuhopecten yessoensis, Meretrix lusoria, Ruditapes philippinarum, Pseudocardium sachalinense, Octopus vulgaris, Crassostrea gigas, Anthopleura japonica, Pseudopotamilla occelata, Chlorostoma lischkei, Halichondria japonica, Balanus cariosus, Pagurus samuelis, Hemigrapsus sanguineus, Patiria pectinifera, Asterias amurensis]; NADH [Mytilus edulis, Anthopleura nigrescens, Perinereis nuntia, Haliotis discus hannai, Scelidotoma gigas, Littorina brevicula, Fusitriton oregonensis, Reishia clavigera, Buccinum isaotakii, Neptunea arthritica, Anadara broughtonii, Azumapecten farreri nipponensis, Mizuhopecten yessoensis, Meretrix lusoria, Ruditapes philippinarum, Pseudocardium sachalinense, Octopus vulgaris, Crassostrea gigas, Anthopleura japonica, Pseudopotamilla occelata, Chlorostoma lischkei, Halichondria japonica, Balanus cariosus, Pagurus samuelis, Hemigrapsus sanguineus, Patiria pectinifera, Asterias amurensis]
Source tissue: adductor [Mytilus edulis, Anadara broughtonii, Azumapecten farreri nipponensis, Mizuhopecten yessoensis, Meretrix lusoria, Ruditapes philippinarum, Pseudocardium sachalinense]; body wall (muscle) [Patiria pectinifera, Asterias amurensis]; columella muscle [Scelidotoma gigas]; foot muscle [Haliotis discus hannai, Scelidotoma gigas, Littorina brevicula, Fusitriton oregonensis, Reishia clavigera, Buccinum isaotakii, Neptunea arthritica, Anadara broughtonii, Meretrix lusoria, Ruditapes philippinarum, Pseudocardium sachalinense, Chlorostoma lischkei]; mantle muscle [Mizuhopecten yessoensis, Octopus vulgaris]; muscle [Balanus cariosus]; whole body [Anthopleura nigrescens, Perinereis nuntia, Anthopleura japonica, Pseudopotamilla occelata, Halichondria japonica, Hemigrapsus sanguineus]

Blackstock, J.; Burdass, M.C. Pyruvate oxidoreductase in some sublittoral polychaetes (1987), Biochem. Soc. Trans., 15, 383-384.
Organisms: Capitella capitata, Glycera alba, Scolelepis fuliginosa
Substrates and products: Gly + pyruvate + NADH -> D-Strombine + NAD+ + H2O [Glycera alba, Capitella capitata, Scolelepis fuliginosa]
Cofactors: NAD+ [Glycera alba, Capitella capitata, Scolelepis fuliginosa]; NADH [Glycera alba, Capitella capitata, Scolelepis fuliginosa]
KM: 0.5 mM for pyruvate [Scolelepis fuliginosa]; 1.2 mM for pyruvate [Glycera alba]; 42.4 mM for Gly [Scolelepis fuliginosa]; 180 mM for Gly [Glycera alba]
Localisation: cytosol [Capitella capitata]
Source tissue: body wall [Scolelepis fuliginosa]

Fields, J.H.A.; Storey, K.B. Tissue-specific alanopine dehydrogenase from the gill and strombine dehydrogenase from the foot muscle of the cherrystone clam Mercenaria mercenaria (1987), J. Exp. Mar. Biol. Ecol., 105, 175-185.
Organisms: Mercenaria mercenaria
Natural substrates and products: the enzyme functions as the terminal dehydrogenase of glycolysis and has a role in maintaining energy production under the stresses of environmental or functional anoxia
Substrates and products: Gly + 2-oxobutanoate + NADH -> ? (30% of the activity with pyruvate); Gly + glyoxylate + NADH -> ? (20% of the activity with pyruvate); Gly + pyruvate + NADH -> D-Strombine + NAD+ + H2O; L-2-Aminobutanoate + pyruvate + NADH -> ? (at 48% of the activity with Gly); L-Ala + pyruvate + NADH -> meso-Alanopine + NAD+ + H2O (at 76% of the activity with Gly); L-Ser + pyruvate + NADH -> ? (at 82% of the activity with Gly)
Cofactors: NAD+; NADH
Inhibitors (-): D-lactate (weak); L-lactate (weak); meso-Alanopine (weak); succinate (weak)
KM: 0.32 mM for pyruvate; 0.61 mM for pyruvate; 2.46 mM for 2-oxobutanoate; 4.18 mM for glyoxylate; 44 mM for L-2-aminobutanoate; 173 mM for L-Ala; 242 mM for L-Ala; 693 mM for L-Ser
Source tissue: foot muscle
Purification: partial

Dando, P.R. Strombine [N-(carboxymethyl)-D-alanine]dehydrogenase and alanopine [meso-N-(1-carboxyethyl)-alanine]dehydrogenase from the mussel Mytilus edulis L. (1981), Biochem. Soc. Trans., 9, 297-298.
Organisms: Mytilus edulis
Substrates and products: Gly + pyruvate + NADH -> D-Strombine + NAD+ + H2O (r); L-Ala + pyruvate + NADH -> meso-Alanopine + NAD+ + H2O (r); L-Ala + pyruvate + NADH -> meso-Alanopine + NAD+ + H2O (in the reverse reaction: 81% of the activity with meso-alanopine compared to strombine); L-Met + pyruvate + NADH -> ? (3.7% of the activity with Gly); L-Ser + pyruvate + NADH -> ? (31% of the activity with Gly); L-Thr + pyruvate + NADH -> ? (3.7% of the activity with Gly)
Cofactors: NAD+ (no activity with NADP+); NADH (no activity with NADPH)
KM: 40 mM for L-Ala (Gly)
Localisation: cytosol
Source tissue: adductor
Molecular weight: 38200 Da (gel filtration)
pH optimum: 7.2 (with Gly and pyruvate as substrates); 9 (with strombine as substrate)
Purification: partial

Storey, K.B. Tissue-specific alanopine dehydrogenase and strombine dehydrogenase from the sea mouse, Aphrodite aculeata (polychaeta) (1983), J. Exp. Zool., 225, 369-378.
Organisms: Aphrodita aculeata
Substrates and products: Gly + 2-oxobutanoate + NADH -> ? (at 24.8% of the activity with pyruvate); Gly + 2-oxopentanoate + NADH -> ? (19.6% of the activity with pyruvate); Gly + glyoxylate + NADH -> ? (23.6% of the activity with pyruvate); Gly + hydroxypyruvate + NADH -> ? (29.5% of the activity with pyruvate); Gly + oxaloacetate + NADH -> ? (106% of the activity with pyruvate); Gly + pyruvate + NADH -> D-Strombine + NAD+ + H2O; L-2-Aminobutanoate + pyruvate + NADH -> ? (68.3% of the activity with Gly); L-Ala + pyruvate + NADH -> meso-Alanopine + NAD+ + H2O (101% of the activity with Gly); L-Cys + pyruvate + NADH -> ? (19.9% of the activity with Gly); L-Ser + pyruvate + NADH -> ? (88.5% of the activity with Gly); L-Thr + pyruvate + NADH -> ? (9.3% of the activity with Gly); L-Val + pyruvate + NADH -> ? (11.2% of the activity with Gly)
Cofactors: NAD+; NADH
Inhibitors (-): D-strombine; iminodiacetic acid; meso-Alanopine
KM: 0.47 mM for pyruvate; 1.7 mM for oxaloacetate; 3.55 mM for 2-oxobutanoate; 8.5 mM for Hydroxypyruvate; 23.8 mM for 2-oxopentanoate; 28 mM for L-Cys; 32.5 mM for glyoxylate; 36.5 mM for Gly; 48 mM for L-Thr; 170 mM for L-Ala; 310 mM for L-Val; 360 mM for L-Ser; 457 mM for L-2-aminobutanoate
Specific activity: 204 µmol/min/mg
Source tissue: intestine; pharynx
Subunits: monomer
Molecular weight: 44000 Da (gel filtration)
pH optimum: 6-6.5 (with Gly and pyruvate as substrates); 9
Storage: 4°C, stable for at least 1 week

Endo, N.; Kan-No, N.; Nagahisa, E. Purification, characterization, and cDNA cloning of opine dehydrogenases from the polychaete rockworm Marphysa sanguinea (2007), Comp. Biochem. Physiol. B, 147B, 293-307.
Organisms: Marphysa sanguinea
Protein: St/AlDH (A0A9I9)
Substrates and products: Gly + 2-ketobutyrate + NADH + H+ -> 2-[(carboxymethyl)amino]butanoic acid + NAD+ + H2O (8.9% activity compared to Gly + pyruvate + NADH with isozyme St/AlDH1); Gly + glyoxylate + NADH + H+ -> [(carboxymethyl)amino]propanedioic acid + NAD+ + H2O (3.9% activity compared to Gly + pyruvate + NADH with isozyme St/AlDH1); Gly + oxaloacetate + NADH + H+ -> N-carboxymethylglycine + NAD+ + H2O (39.1% activity compared to Gly + pyruvate + NADH with isozyme St/AlDH1); Gly + pyruvate + NADH + H+ -> D-strombine + NAD+ + H2O (94.6% activity compared to L-Ala + pyruvate + NADH with isozyme St/AlDH1); Gly + pyruvate + NADPH -> D-strombine + NADP+ + H2O (less than 0.5% activity compared to Gly + pyruvate + NADH with isozyme St/AlDH1); L-Ala + 2-ketobutyrate + NADH + H+ -> 2-[[(1S)-1-carboxyethyl]amino]butanoic acid + NAD+ + H2O (8.9% activity compared to L-Ala + pyruvate + NADH with isozyme St/AlDH1); L-Ala + glyoxylate + NADH + H+ -> N-(carboxymethyl)-L-Ala + NAD+ + H2O (4.0% activity compared to L-Ala + pyruvate + NADH with isozyme St/AlDH1); L-Ala + oxaloacetate + NADH + H+ -> [[(1S)-1-carboxyethyl]amino]propanedioic acid + NAD+ + H2O (40.0% activity compared to L-Ala + pyruvate + NADH with isozyme St/AlDH1); L-Ala + pyruvate + NADH + H+ -> meso-alanopine + NAD+ + H2O (100% activity); L-Ala + pyruvate + NADPH -> meso-alanopine + NADP+ + H2O (less than 0.5% activity compared to L-Ala + pyruvate + NADH with isozyme St/AlDH1); L-Cys + pyruvate + NADH + H+ -> N-(1-carboxyethyl)-L-Cys + NAD+ + H2O (1.7% activity compared to L-Ala + pyruvate + NADH with isozyme St/AlDH1); L-Ser + pyruvate + NADH + H+ -> N-(1-carboxyethyl)-L-Ser + NAD+ + H2O (14.2% activity compared to L-Ala + pyruvate + NADH with isozyme St/AlDH1); L-Val + pyruvate + NADH + H+ -> N-(1-carboxyethyl)-L-Val + NAD+ + H2O (0.9% activity compared to L-Ala + pyruvate + NADH with isozyme St/AlDH1)
Cofactors: NAD+
KM: 0.07 mM for NADH (apparent value, isozyme St/AlDH1, with 5 mM pyruvate and 100 mM Gly, in 0.1 M PIPES-NaOH (pH 7.2), at 30°C); 0.07 mM for NADH (apparent value, isozyme St/AlDH1, with 5 mM pyruvate and 100 mM L-Ala, in 0.1 M PIPES-NaOH (pH 7.2), at 30°C); 0.85 mM for NAD+ (apparent value, isozyme St/AlDH1, with 20 mM D-strombine, in 0.1 M PIPES-NaOH (pH 7.2), at 30°C); 0.87 mM for NAD+ (apparent value, isozyme St/AlDH1, with 20 mM meso-alanopine, in 0.1 M PIPES-NaOH (pH 7.2), at 30°C); 0.96 mM for pyruvate (apparent value, isozyme St/AlDH1, with 0.3 mM NADH and 100 mM L-Ala, in 0.1 M PIPES-NaOH (pH 7.2), at 30°C); 0.97 mM for pyruvate (apparent value, isozyme St/AlDH1, with 0.3 mM NADH and 100 mM Gly, in 0.1 M PIPES-NaOH (pH 7.2), at 30°C); 9.07 mM for meso-Alanopine (apparent value, isozyme St/AlDH1, with 1 mM NAD+, in 0.1 M PIPES-NaOH (pH 9.1), at 30°C); 9.17 mM for D-strombine (apparent value, isozyme St/AlDH1, with 1 mM NAD+, in 0.1 M PIPES-NaOH (pH 9.1), at 30°C); 10.2 mM for oxaloacetate (apparent value, isozyme St/AlDH1, with 0.3 mM NADH and 100 mM Gly, in 0.1 M PIPES-NaOH (pH 7.2), at 30°C); 10.2 mM for oxaloacetate (apparent value, isozyme St/AlDH1, with 0.3 mM NADH and 100 mM L-Ala, in 0.1 M PIPES-NaOH (pH 7.2), at 30°C); 11.71 mM for 2-Ketobutyrate (apparent value, isozyme St/AlDH1, with 0.3 mM NADH and 100 mM L-Ala, in 0.1 M PIPES-NaOH (pH 7.2), at 30°C); 12.77 mM for 2-Ketobutyrate (apparent value, isozyme St/AlDH1, with 0.3 mM NADH and 100 mM Gly, in 0.1 M PIPES-NaOH (pH 7.2), at 30°C); 39.8 mM for L-Ala (apparent value, isozyme St/AlDH1, with 0.3 mM NADH and 5 mM pyruvate, in 0.1 M PIPES-NaOH (pH 7.2), at 30°C); 40.1 mM for Gly (apparent value, isozyme St/AlDH1, with 0.3 mM NADH and 5 mM pyruvate, in 0.1 M PIPES-NaOH (pH 7.2), at 30°C); 382.1 mM for L-Ser (apparent value, isozyme St/AlDH1, with 0.3 mM NADH and 5 mM pyruvate, in 0.1 M PIPES-NaOH (pH 7.2), at 30°C)
kcat: 3.86 s-1 for NAD+ (apparent value, isozyme St/AlDH1, with 20 mM D-strombine, in 0.1 M PIPES-NaOH (pH 7.2), at 30°C); 3.96 s-1 for NAD+ (apparent value, isozyme St/AlDH1, with 20 mM meso-alanopine, in 0.1 M PIPES-NaOH (pH 7.2), at 30°C); 4.99 s-1 for D-strombine (apparent value, isozyme St/AlDH1, with 1 mM NAD+, in 0.1 M PIPES-NaOH (pH 9.1), at 30°C); 5.12 s-1 for meso-Alanopine (apparent value, isozyme St/AlDH1, with 1 mM NAD+, in 0.1 M PIPES-NaOH (pH 9.1), at 30°C); 21.77 s-1 for 2-Ketobutyrate (apparent value, isozyme St/AlDH1, with 0.3 mM NADH and 100 mM Gly, in 0.1 M PIPES-NaOH (pH 7.2), at 30°C); 23.2 s-1 for 2-Ketobutyrate (apparent value, isozyme St/AlDH1, with 0.3 mM NADH and 100 mM L-Ala, in 0.1 M PIPES-NaOH (pH 7.2), at 30°C); 23.64 s-1 for L-Ser (apparent value, isozyme St/AlDH1, with 0.3 mM NADH and 5 mM pyruvate, in 0.1 M PIPES-NaOH (pH 7.2), at 30°C); 42.66 s-1 for oxaloacetate (apparent value, isozyme St/AlDH1, with 0.3 mM NADH and 100 mM Gly, in 0.1 M PIPES-NaOH (pH 7.2), at 30°C); 43.58 s-1 for NADH (apparent value, isozyme St/AlDH1, with 5 mM pyruvate and 100 mM Gly, in 0.1 M PIPES-NaOH (pH 7.2), at 30°C); 44.25 s-1 for oxaloacetate (apparent value, isozyme St/AlDH1, with 0.3 mM NADH and 100 mM L-Ala, in 0.1 M PIPES-NaOH (pH 7.2), at 30°C); 44.7 s-1 for NADH (apparent value, isozyme St/AlDH1, with 5 mM pyruvate and 100 mM L-Ala, in 0.1 M PIPES-NaOH (pH 7.2), at 30°C); 47.33 s-1 for pyruvate (apparent value, isozyme St/AlDH1, with 0.3 mM NADH and 100 mM Gly, in 0.1 M PIPES-NaOH (pH 7.2), at 30°C); 47.78 s-1 for pyruvate (apparent value, isozyme St/AlDH1, with 0.3 mM NADH and 100 mM L-Ala, in 0.1 M PIPES-NaOH (pH 7.2), at 30°C); 50.08 s-1 for Gly (apparent value, isozyme St/AlDH1, with 0.3 mM NADH and 5 mM pyruvate, in 0.1 M PIPES-NaOH (pH 7.2), at 30°C); 51.7 s-1 for L-Ala (apparent value, isozyme St/AlDH1, with 0.3 mM NADH and 5 mM pyruvate, in 0.1 M PIPES-NaOH (pH 7.2), at 30°C)
Specific activity: 2.6 µmol/min/mg (crude extract, at 30°C); 87 µmol/min/mg (after 29fold purification, at 30°C)
Source tissue: muscle
Molecular weight: 40600 Da (reduced and denatured enzyme, estimated by SDS-PAGE); 42000 Da (native enzyme, estimated by SDS-PAGE); 43350 Da (deduced from amino acid sequence from strombine/alanopine dehydrogenase)
Cloning: expressed in Escherichia coli
Purification: ammonium sulfate precipitation, DEAE-cellulose SH column chromatography, hydroxyapatite column chromatography, and Toyopearl Super Q-650S column chromatography
Names used: St/AlDH1 (isozyme); St/AlDH2 (isozyme); St/AlDH3 (isozyme); strombine/alanopine dehydrogenase (St/AlDH functions physiologically as strombine dehydrogenase)

Quiroga, E.; Quinones, R.A.; Gonzalez, R.R.; Gallardo, V.A.; Jessen, G. Aerobic and anaerobic metabolism of Paraprionospio pinnata (Polychaeta: Spionidae) in central Chile (2007), J. Mar. Biolog. Assoc. UK, 87, 459-463.
Organisms: Paraprionospio pinnata
Substrates and products: Ala + pyruvate + NADH -> meso-alanopine + NAD+ + H2O
Cofactors: NAD+
Names used: STRDH

Plese, B.; Schroeder, H.C.; Grebenjuk, V.A.; Wegener, G.; Brandt, D.; Natalio, F.; Mueller, W.E. Strombine dehydrogenase in the demosponge Suberites domuncula: characterization and kinetic properties of the enzyme crucial for anaerobic metabolism (2009), Comp. Biochem. Physiol. B, 154, 102-107.
Organisms: Suberites domuncula
Protein: tdh (B1GT63)
Substrates and products: Gly + pyruvate + NADH -> D-Strombine + NAD+ + H2O (the enzyme is highly specific to glycine. No enzyme activity is observed when other amino acids (alanine and taurine) are used as substrates in the experiment); glycine + pyruvate + NADH -> D-strombine + NAD+ + H2O (enzyme is specific for glycine)
Cofactors: NADH; NADH (enzyme shows an absolute requirement for NADH)
Inhibitors (-): pyruvate (inhibited by an excess of substrate pyruvate; substrate inhibition, in excess, pyruvate enters in competition with the other substrate (glycine and/or NADH) preventing the site of reaction to take all the substrates to proceed with the enzymatic reaction. Its optimal concentration is determined to be round 2.0-2.3 mM)
KM: 0.34 mM for pyruvate (pH 7.0, 30°C); 0.34 mM for pyruvate (determined using constant cosubstrate concentrations (100 mM glycine and 0.3 mM NADH, pH 7.0))
Specific activity: 0.079 µmol/min/mg
Subunits: dimer (native PAGE and semi-native PAGE, 2 * 35000 Da); dimer (native and semi-native PAGE analysis, 2 * 35000)
Molecular weight: 35000 Da (native PAGE); 35000 Da (semi-native PAGE); 75000 Da (native PAGE); 75000 Da (semi-native PAGE two bands at 35 kDa and 75 kDa are visible)
pH optimum: 7 (assay at); 7 (assay at and optimal pH)
Temperature optimum: 30 °C (assay at)
Names used: StDH (shows 68% sequence identity with the tauropine dehydrogenase protein from the marine demosponge Halichondria japonica); strombine dehydrogenase

Lee, A.C.; Lee, K.T.; Pan, L.Y. Purification and kinetic characteristics of strombine dehydrogenase from the foot muscle of the hard clam (Meretrix lusoria) (2010), Comp. Biochem. Physiol. B, 158, 38-45.
Organisms: Meretrix lusoria
Substrates and products: beta-Ala + pyruvate + NADH -> ?; glycine + pyruvate + NADH -> D-strombine + NAD+ + H2O (Gly and Ala are preferred substrates); L-2-Aminobutyrate + pyruvate + NADH -> ?; L-Ala + pyruvate + NADH -> ? (Gly and Ala are preferred substrates); L-Ser + pyruvate + NADH -> ?; L-Thr + pyruvate + NADH -> ?
Metals and ions: Ca2+ (10% of enzymatic activity is inhibited at 10 mM); Cu2+ (50% of enzymatic activity is inhibited at 1 mM); Fe3+ (inhibits enzyme at 0.2 mM); Mg2+ (20% of enzymatic activity is inhibited at 10 mM); Mn2+ (13% of enzymatic activity is inhibited at 1 mM); Zn2+ (inhibits enzyme at 0.6 mM)
Inhibitors (-): acetate; D-lactate; iminodiacetate; L-lactate; oxaloacetate; succinate
Ki: 0.63 mM for iminodiacetate (pH 7.5, 25°C); 1.35 mM for iminodiacetate (pH 6.5, 25°C); 3.69 mM for acetate (pH 7.5, 25°C); 3.98 mM for succinate (pH 6.5, 25°C); 5.57 mM for acetate (pH 6.5, 25°C); 6.93 mM for oxaloacetate (pH 7.5, 25°C); 14.3 mM for oxaloacetate (pH 6.5, 25°C); 15.4 mM for succinate (pH 7.5, 25°C); 16.4 mM for D-lactate (pH 6.5, 25°C); 17 mM for D-lactate (pH 7.5, 25°C); 21.2 mM for L-lactate (pH 6.5, 25°C); 22.9 mM for L-lactate (pH 7.5, 25°C)
KM: 1.39 mM for pyruvate (pH 7.5, 25°C); 34.2 mM for glycine (pH 7.5, 25°C); 39.2 mM for L-Ala (pH 7.5, 25°C); 45.9 mM for L-2-aminobutyrate (pH 7.5, 25°C); 163 mM for L-Ser (pH 7.5, 25°C); 196 mM for beta-Ala (pH 7.5, 25°C); 303 mM for L-Thr (pH 7.5, 25°C)
Source tissue: muscle
Subunits: monomer (gel filtration, SDS-PAGE analysis, 1 * 46000)
Molecular weight: 46000 Da (SDS-PAGE)
pH optimum: 7.5 (assay at)
pH range: 7.4-7.6 (pH optimum)
Temperature optimum: 25 °C (assay at)
Temperature range: 45-46 °C (temperature optimum)
Thermal stability: 56 °C (enzyme is heat labile, pretreatment at 56°C for 20 sec only retains 20% of its original activity)
Storage: 4°C, glycerol, 2 weeks, 100% activity
Purification: purified over 470fold using ammonium sulfate fractionation, sephacryl S-100 chromatography, hydroxyapatite adsorption, DEAE-sepharose chromatography, Blue-sepharose chromatography
Names used: SDH; strombine dehydrogenase

Lagana, G.; Barreca, D.; Giacobbe, S.; Bellocco, E. Anaerobiosis and metabolic plasticity of Pinna nobilis biochemical and ecological features (2014), Biochem. Syst. Ecol., 56, 138-143 .
Organisms: Pinna nobilis
Protein: collected in the straits of Messina area (central Mediterranean) between May and June of 2011, from two nearby marine and brackish-water sites, two populations
Cofactors: NAD+; NADH
Inhibitors (-): the enzyme activity in adductor muscle decreases following the marine-brackish gradient
Function: metabolism (bivalves have evolved diverse and highly specialised strategies for surviving in hypoxic episodes including pathways that are efficient both in terms of ATP production, and in minimising H+ and toxic end product accumulation. Under these circumstances, glycogen is metabolized to pyruvate and the cytosolic NADH/NAD+ redox ratio is balanced by the reduction of pyruvate to lactate. Alternatively, NAD+ can be recycled more efficiently by coupling an amino acid to pyruvate, with formation of opines such as alanopine, tauropine, octopine, and strombine. Specimens utilizing the octopine rather than the alanopine pathway will increase energy flow rapidly, developing a major ability to counteract environmental variations. The high ratio between malate dehydrogenase/lactate dehydrogenase is due to the ability of Pinna nobilis to turn on anaerobic metabolism as a consequence of environmental or anthropogenic stresses. Anaerobic pathways are not all equivalent in terms of energy production based upon maximum rates for ATP output (lactate > octopine > alanopine = strombine)); comparisons of opine dehydrogenases activities (octopine dehydrogenase, alanopine dehydrogenase, strombine dehydrogenase, and tauropine dehydrogenase) in the adductor muscle, overview. The ODH activity in adductor muscle increases following the marine-brackish gradient, while the one of ADH, SDH and TDH decreases following the same gradient
Source tissue: adductor muscle (the adductor muscle also shows a conspicuous amount of strombine dehydrogenase); gill; hepatopancreas (very low enzyme content); mantle; enzyme tissue distribution and expression analysis
pH optimum: 7 (assay at)
Temperature optimum: 25 °C (assay at)
Names used: SDH

Murphy, J.W.; Richmond, R.H. Changes to coral health and metabolic activity under oxygen deprivation (2016), PeerJ, 4, e1956 .
Organisms: Montipora capitata
Protein: from Hawaii
Natural substrates and products: glycine + pyruvate + NADH + H+ <=> N-(carboxymethyl)-D-alanine + NAD+ + H2O (the reduction reaction is preferred)
Cofactors: NAD+; NADH
Activators (+): increased activity of alanopine dehydrogenase, ADH, and strombine dehydrogenase, SDH, enzymes in Montipora capitata exposed to prolonged durations of hypoxic conditions
Function: metabolism (the enzyme activities of opine dehydrogenases, including strombine dehydrogenase, are increased during anaerobic metabolism in corals under prolonged oxygen deprivation, due to invasive algal overgrowth and oxygen deprivation of wide-spread distributed Montipora capitata in Kaneohe Bay, Oahu, Hawaii); enzyme SDH activity varies significantly with respect to hypoxia treatment type, treatment duration, and interaction between treatment duration and type. Importantly, control and tank samples display no significant differences over 3 h, 6 h, 1 day, and 3 day times sets, indicating that bubbling within small chambers has no effect on target enzyme activity; physiological function (enzyme SDH acts as one of the primary and anaerobic metabolic responses pathways during hypoxia. Montipora capitata increasingly relies upon alanopine dehydrogenase, ADH, and strombine dehydrogenase, SDH, for anaerobic catabolism under low-oxygen conditions)
Source tissue: coral nubbin
pH optimum: 7.2 (assay at)
Temperature optimum: 28 °C (assay at)
Application: diagnostics (the significant positive relationship between exposure length and enzyme activity of alanopine dehydrogenase, ADH, and SDH in Montipora capitata supports the implementation of these enzymes as biomarkers for rapid analysis of hypoxia-induced stress in corals)
Names used: SDH